PTB-containing, cubilin and LRP1-interacting protein
KEGG ortholog K29144
Symbol: PID1
